C5AR1
Organism: Homo sapiens
Protein name: C5a anaphylatoxin chemotactic receptor 1

Ligands in cell-cell communication lists:
1. C5 (Complement C5): listed by Baccin 2019 (via LIANA), CellChatDB (via LIANA), CellChatDB v2, CellPhoneDB (via LIANA), CellPhoneDB v5, CellTalkDB, Cellinker (via LIANA), ConnectomeDB2025, EMBRACE (via LIANA), Guide to Pharmacology (via LIANA), HPMR (via LIANA), LIANA consensus, LRdb, NicheNet v1, NicheNet v2, OmniPath ligrecextra, Pavlicev 2017, Qiao 2014, Ramilowski 2015, Raredon 2019, connectomeDB2020, iTALK; COMPLEMENT signalling; secreted signaling; KEGG: hsa04080; Signaling by Complement; ligand-receptor; secreted ligand; literature supported; stimulation; Complement; PMID 1847994, 10602324, 9881961, 15661745, 11773063, 9553099, 37852260, 36806352, 37169960
2. RPS19 (Small ribosomal subunit protein eS19): listed by CellPhoneDB (via LIANA), ConnectomeDB2025, EMBRACE (via LIANA), Guide to Pharmacology (via LIANA), ICELLNET v2, LIANA consensus, LRdb, NicheNet v1, NicheNet v2, OmniPath ligrecextra, Ramilowski 2015, Raredon 2019, connectomeDB2020, iTALK; Innate immune: Complement; secreted ligand; literature supported; stimulation; Complement; PMID 11107061, 11733378, 16189514
3. GNAI2 (Guanine nucleotide-binding protein G(i) subunit alpha-2): listed by CellTalkDB, EMBRACE (via LIANA), LIANA consensus, LRdb, OmniPath ligrecextra, Ramilowski 2015, connectomeDB2020, iTALK; plasma membrane ligand; literature supported; PMID 7962171, 16189514, 25241761
4. FN1 (Fibronectin): listed by CellTalkDB, EMBRACE (via LIANA), LIANA consensus, LRdb, OmniPath ligrecextra, Ramilowski 2015, iTALK; putative; PMID 32196115
5. C3 (Complement C3): listed by NicheNet v1, Pavlicev 2017; predicted
6. AGT (Angiotensinogen): listed by NicheNet v1; predicted
7. ANXA1 (Annexin A1): listed by NicheNet v1; predicted
8. APLN (Apelin): listed by NicheNet v1; predicted
9. APP (Amyloid-beta precursor protein): listed by NicheNet v1; predicted
10. CCL19 (C-C motif chemokine 19): listed by NicheNet v1; predicted
11. CCL20 (C-C motif chemokine 20): listed by NicheNet v1; predicted
12. CCL21 (C-C motif chemokine 21): listed by NicheNet v1; predicted
13. CCL25 (C-C motif chemokine 25): listed by NicheNet v1; predicted
14. CCL27 (C-C motif chemokine 27): listed by NicheNet v1; predicted
15. CCL28 (C-C motif chemokine 28): listed by NicheNet v1; predicted
16. CCL5 (C-C motif chemokine 5): listed by NicheNet v1; predicted
17. CORT (Cortistatin): listed by NicheNet v1; predicted
18. CXCL10 (C-X-C motif chemokine 10): listed by NicheNet v1; predicted
19. CXCL11 (C-X-C motif chemokine 11): listed by NicheNet v1; predicted
20. CXCL12 (Stromal cell-derived factor 1): listed by NicheNet v1; predicted
21. CXCL13 (C-X-C motif chemokine 13): listed by NicheNet v1; predicted
22. CXCL16 (C-X-C motif chemokine 16): listed by NicheNet v1; predicted
23. CXCL2 (C-X-C motif chemokine 2): listed by NicheNet v1; predicted
24. CXCL3 (C-X-C motif chemokine 3): listed by NicheNet v1; predicted
25. CXCL5 (C-X-C motif chemokine 5): listed by NicheNet v1; predicted
26. CXCL6 (C-X-C motif chemokine 6): listed by NicheNet v1; predicted
27. CXCL9 (C-X-C motif chemokine 9): listed by NicheNet v1; predicted
28. GAL (Galanin peptides): listed by NicheNet v1; predicted
29. HEBP1 (Heme-binding protein 1): listed by NicheNet v1; predicted
30. INSL5 (Insulin-like peptide INSL5): listed by NicheNet v1; predicted
31. KNG1 (Kininogen-1): listed by NicheNet v1; predicted
32. NMS (Neuromedin-S): listed by NicheNet v1; predicted
33. NMU (Neuromedin-U): listed by NicheNet v1; predicted
34. NPB (Neuropeptide B): listed by NicheNet v1; predicted
35. NPW (Neuropeptide W): listed by NicheNet v1; predicted
36. NPY (Pro-neuropeptide Y): listed by NicheNet v1; predicted
37. PDYN (Proenkephalin-B): listed by NicheNet v1; predicted
38. PENK (Proenkephalin-A): listed by NicheNet v1; predicted
39. PF4 (Platelet factor 4): listed by NicheNet v1; predicted
40. PMCH (Pro-MCH): listed by NicheNet v1; predicted
41. PNOC (Prepronociceptin): listed by NicheNet v1; predicted
42. POMC (Pro-opiomelanocortin): listed by NicheNet v1; predicted
43. PPBP (Platelet basic protein): listed by NicheNet v1; predicted
44. PPY (Pancreatic polypeptide prohormone): listed by NicheNet v1; predicted
45. PYY (Peptide YY): listed by NicheNet v1; predicted
46. RLN3 (Relaxin-3): listed by NicheNet v1; predicted
47. SAA1 (Serum amyloid A-1 protein): listed by NicheNet v1; predicted
48. SST (Somatostatin): listed by NicheNet v1; predicted